Ascorbate and aldarate metabolism in Corynebacterium tuberculostearicum
Subsystem of Corynebacterium tuberculostearicum strain DSM 44922 (BioModels MODEL2407310001), a genome-scale metabolic model of Corynebacterium tuberculostearicum. It holds 1 reaction.
The model assigns no subsystems; reactions are grouped by the KEGG pathway of their KEGG reaction, so a group may be only a fragment of its pathway.

- Myo-Inositol + O2 <=> D-Glucuronate + H2O + H+ in the cytosol. Myo-Inositol:oxygen oxidoreductase (EC 1.13.99.1), no gene assigned.